NRG4: pathway-derived functional interactions
Reactome functional interaction network. Organism: Homo sapiens.

NRG4 acts on [activation] PRKCA, PRKCB.
NRG4 acts on [catalysis, inhibition, same complex, shared input] ERBB2.
NRG4 acts on [catalysis] HRAS, KRAS, NRAS.
NRG4 is acted on by [activation, catalysis] ADAM17.
NRG4 is acted on by [activation] IL1RAP, IL1RL1, IL33, IRAK1, IRAK4, MYD88, TRAF6.
NRG4 is acted on by [catalysis] SRC.
NRG4 is functionally linked, without direction, to [catalysis, inhibition] PTPN12.
NRG4 is functionally linked, without direction, to [same complex, shared input] DIAPH1, EGF, EGFR, ERBB3, ERBB4, GRB2, MATK, MEMO1, NRG1, NRG2, PIK3CA, PIK3R1, PTK6, RHOA, SHC1, SOS1.
NRG4 is functionally linked, without direction, to [same complex] HER2.
NRG4 is functionally linked, without direction, to [shared input] BTC, CSK, EREG, HBEGF.
NRG4 is inhibited by (-) [inhibition, shared input] CDC37, ERBIN, HSP90AA1.